An enzyme

## Reaction
- a cis-3-alkyl-4-alkyloxetan-2-one = a cis-alkene + CO2

## Reactions in KEGG
- cis-3-Alkyl-4-alkyloxetan-2-one <=> cis-Alkene + CO2 (R12257)

## Substrates
- cis-3-alkyl-4-alkyloxetan-2-one

## Products
- cis-alkene; CO2

Name of this enzyme: cis-3-alkyl-4-alkyloxetan-2-one decarboxylase
EC 4.1.1.114
Class: Lyases > Carbon-carbon lyases > Carboxy-lyases
Systematic name: cis-3-alkyl-4-alkyloxetan-2-one carboxy-lyase (cis-alkene-forming)
Also called: oleB (gene name)

## Comment
- The enzyme, found in certain bacterial species, catalyses the last step in a pathway for the production of olefins.

## Orthologs
- cis-3-alkyl-4-acyloxetan-2-one decarboxylase / olefin beta-lactone synthetase (oleBC, K25044)
- cis-3-alkyl-4-acyloxetan-2-one decarboxylase (oleB, K22318)

## History
- EC 4.1.1.114 created 2018

## References
- Christenson JK et al. beta-Lactone Synthetase Found in the Olefin Biosynthesis Pathway. Biochemistry 56:348-351 (2017) PMID:28029240
- Christenson JK et al. Active Multienzyme Assemblies for Long-Chain Olefinic Hydrocarbon Biosynthesis. J Bacteriol 199:e00890-16 (2017) PMID:28223313
